Hypothetical molecular mechanism of the H19/miR-29a/Wnt signaling pathway in HF inducibility of DP cells
LncRNA H19 Overexpression Activates Wnt Signaling to Maintain the Hair Follicle Regeneration Potential of Dermal Papilla Cells. Ningxia Zhu, et al. Front Genet. 2020;11:694. PMC7417632, F7

Hypothetical molecular mechanism of the H19/miR-29a/Wnt signaling pathway in HF inducibility of DP cells. When H19 is overexpressed, SAHH activity is attenuated, leading to accumulation of SAH, which binds to DNMT and prevents it from methylating DNA. MiR-29a directly suppresses the expression of Dkk1, Kremen2, and sFRP2, which act as suppressors of the Wnt pathway, thereby forming a novel regulatory feedback loop between H19 and miR-29a to mediate HF regeneration. SAH, S-adenosylhomocysteine; SAHH, S-adenosylhomocysteine hydrolase.

Automatic matches of the figure's words to Homo sapiens gene names (unchecked): LRP6, LRP5, DKK1, KREMEN2, GSK3B, APC, CTNNB1, SFRP2, H19
Automatic matches of the figure's words to Mus musculus gene names (unchecked): Lrp6, Lrp5, Kremen2, Gsk3b, Apc, Ctnnb1, Sfrp2, H19
